L-arginine biosynthesis in Pseudomonas putida (strain GB-1)

Class: Amino-acid biosynthesis

Sub-pathway: L-arginine from L-ornithine and carbamoyl phosphate
Step 2 of 3: Argininosuccinate synthase, gene argG (PputGB1_4324), UniProt B0KUE7, EC 6.3.4.5
  L-citrulline + L-aspartate + ATP = 2-(N(omega)-L-arginino)succinate + AMP + diphosphate + H(+) [RHEA:10932]
  Location: Cytoplasm
  Evidence for the pathway: by sequence model
Step 3 of 3: Argininosuccinate lyase, gene argH (PputGB1_0209), UniProt B0KH03, EC 4.3.2.1
  2-(N(omega)-L-arginino)succinate = fumarate + L-arginine [RHEA:24020]
  Location: Cytoplasm
  Evidence for the pathway: by sequence model

Sub-pathway: N(2)-acetyl-L-ornithine from L-glutamate
Step 1 of 4: Amino-acid acetyltransferase, gene argA (PputGB1_5245), UniProt B0KP70, EC 2.3.1.1
  L-glutamate + acetyl-CoA = N-acetyl-L-glutamate + CoA + H(+) [RHEA:24292]
  Location: Cytoplasm
  Evidence for the pathway: by sequence model
Step 2 of 4: Acetylglutamate kinase, gene argB (PputGB1_5339), UniProt B0KQ91, EC 2.7.2.8
  N-acetyl-L-glutamate + ATP = N-acetyl-L-glutamyl 5-phosphate + ADP [RHEA:14629]
  Location: Cytoplasm
  Function: Catalyzes the ATP-dependent phosphorylation of N-acetyl-L-glutamate.
  Evidence for the pathway: by sequence model
Step 3 of 4: N-acetyl-gamma-glutamyl-phosphate reductase, gene argC (PputGB1_0462), UniProt B0KK45, EC 1.2.1.38
  N-acetyl-L-glutamate 5-semialdehyde + phosphate + NADP(+) = N-acetyl-L-glutamyl 5-phosphate + NADPH + H(+) [RHEA:21588]
  Location: Cytoplasm
  Evidence for the pathway: by sequence model
